DCUS-MONOMER (cpd29197) in ModelSEED biochemistry

Formed in:
- DCUR-MONOMER + PHOSPHO-DCUS-MONOMER <=> CPLX0-7721 + DCUS-MONOMER (rxn28747)
Consumed in:
- ATP + DCUS-MONOMER <=> ADP + PHOSPHO-DCUS-MONOMER (rxn27782)